Candidate Homo sapiens genes, from OCR of the figure and alias matching: AKT3, AKT1, GSK3B, AKT2, TP53

Caption: Doxazosin promotes inhibition of PI3K/Akt pathway, which activates GSK-3β and p53. GSK-3β inhibits cell cycle progression and cell proliferation and p53 induce apoptosis via caspase-3 activation, and also inhibits cell cycle progression.
Paper: Phosphatidylinositol 3-Kinase/AKT Pathway Inhibition by Doxazosin Promotes Glioblastoma Cells Death, Upregulation of p53 and Triggers Low Neurotoxicity. Mariana Maier Gaelzer, et al. PLoS One. 2016;11(4):e0154612. PMC4849739, F7
Pathway figure: Phosphatidylinositol 3-Kinase/AKT Pathway Inhibition by Doxazosin Promotes Glioblastoma Cells Death, Upregulation of p53 and Triggers Low Neurotoxicity
